Pathway figure: Pyroptosis is executed by the gasdermin pore-forming family of proteins
Paper: No longer married to inflammasome signaling: the diverse interacting pathways leading to pyroptotic cell death. Ashley Weir, et al. Biochem J. 2022 May 27;479(10):1083-1102. PMC9162454, F2
Automatic matches of the figure's words to Homo sapiens gene names (unchecked): AIM2, GSDMD, TNF, FAS, GSDME, GSDMC, GSDMB, GSDMA, BAX
Automatic matches of the figure's words to Mus musculus gene names (unchecked): Aim2, Gsdmd, Fasl, Tnf, Fas, Gsdme, Gsdmc, Gsdma, Bax

Caption: Canonical inflammasome signaling can activate pyroptosis through sensing of potentially injurious agents, including bacteria, toxins, viruses, ATP, crystalline material, and DAMPs. Inflammasome sensors, NLRs, AIM2 or pyrin, assemble into large multimeric protein complexes alongside adaptor proteins such as ASC and effectors such as caspase-1. Activation of the inflammasome results in caspase-1 cleavage of GSDMD, releasing the pore-forming N-terminal effector of pyroptosis. IL-1β and IL-18 are also processed by caspase-1, and released through GSDMD pores. Caspase-11/4/5 activation downstream of cytosolic lipopolysaccharide (LPS) represents the noncanonical pathway to GSDMD cleavage and pyroptosis, though in this instance, cytokines are not processed. Alternatively, ligation of death receptors or TLRs by their cognate ligands, can signal caspase-8 activation. Caspase-8 can then trigger GSDMC/D/E pore formation, though a caspase-3 intermediate step is required for GSDME processing. Chemotherapy-induced pyroptosis has been reported to occur in a similar manner, with BAX and BAK activation followed by caspase-3/7 resulting in GSDME pore formation. Streptococcus-associated protein SpeB and Granzyme A of natural killer cells and cytotoxic T lymphocytes have been shown to trigger GSDMA and GSDMB, respectively, to initiate pyroptosis. The N-terminal of GSDMB also has the propensity to directly target and lyse bacteria, including Shigella, E. coli, Citrobacter and Salmonella.
